Organism: Homo sapiens

Complexes listed under this subunit:
- [this subunit] x2 [PDB; PDB:7d99]

Subunit: SLC12A7